Drug: Alogliptin benzoate and pioglitazone hydrochloride
KEGG drug D10159
Also called: Liovel (TN); Oseni (TN); Incresync (TN)

Properties
  Component: Alogliptin benzoate, Pioglitazone hydrochloride

Efficacy
  Antidiabetic

Diseases
  Type 2 diabetes mellitus

Interactions
  Drug interaction

Class
  Antidiabetic agent
  DG02044  Hypoglycemic agent

Classification
  Anatomical Therapeutic Chemical (ATC) classification > A ALIMENTARY TRACT AND METABOLISM > A10 DRUGS USED IN DIABETES > A10B BLOOD GLUCOSE LOWERING DRUGS, EXCL. INSULINS > A10BD Combinations of oral blood glucose lowering drugs > A10BD09 Pioglitazone and alogliptin
  USP drug classification > Blood Glucose Regulators > Antidiabetic Combinations > Alogliptin Benzoate/ Pioglitazone Hydrochloride
  Therapeutic category of drugs in Japan > 3  Agents affecting metabolism > 39  Other agents affecting metabolism > 396  Antidiabetic agents > 3969  Others
  Drug groups > Antidiabetic agent > DG02044  Hypoglycemic agent
  Drug classes > Antidiabetic agent > DG02044  Hypoglycemic agent
  New drug approvals in Europe [br08329.html] > European public assessment reports (EPAR) authorised medicine

Comment
  Therapeutic category: 3969
  ATC code: A10BD09
  Product: D10159<JP/US>

Cross-references
  PubChem: 135626877
